Pathway: tetrahydrofolate biosynthesis
Organism: Mesocricetus auratus (Golden hamster)

Class: Cofactor biosynthesis

Sub-pathway: 5,6,7,8-tetrahydrofolate from 7,8-dihydrofolate
Step 1 of 1: Dihydrofolate reductase, gene DHFR, UniProt P04753, EC 1.5.1.3
  7,8-dihydrofolate + NADPH + H(+) => (6S)-5,6,7,8-tetrahydrofolate + NADP(+) [RHEA:15009]
  Location: Mitochondrion. Cytoplasm. Nucleus
  Function: Catalyzes the reduction of 7,8-dihydrofolate (DHF) to 5,6,7,8-tetrahydrofolate in a NADPH-dependent manner. Key enzyme in folate metabolism. Contributes to the nuclear and mitochondrial de novo thymidylate biosynthesis pathway. Catalyzes an essential reaction for de novo glycine and purine synthesis, and for DNA precursor synthesis. Binds its own mRNA and that of DHFR2.
  Evidence for the pathway: by similarity
